1,2,4-trichlorobenzene
Rattus norvegicus, Comparative Toxicogenomics Database, MeSH C009947

1,2,4-trichlorobenzene results in increased activity of protein:
- Alas1 (PMID 11996131)
- Cyb5a (PMID 8212004)
- Hmox1 (PMID 6895089)

Interactions in context:
- Buthionine Sulfoximine inhibits the reaction [1,2,4-trichlorobenzene results in increased activity of ALAS1 protein] (PMID 11996131)
- CYP3A23-3A1 protein results in increased metabolism of 1,2,4-trichlorobenzene (PMID 2017752)
